ModelSEED biochemistry: reactions without an EC number (Primary Database) (part 46 of 108)

21104 reactions.

H+ + Geranylgeranyl diphosphate + 1-4-Dihydroxy-2-naphthoate => CO2 + PPi + DMKH2-4
  unnamed reaction, rxn48456; MetaCyc RXN-19668
O2 + 2 H+ + avenasterol + 2 FERROCYTOCHROME-B5 <=> 2 H2O + 5-Dehydroavenasterol + 2 FERRICYTOCHROME-B5
  unnamed reaction, rxn48457; MetaCyc RXN-4209
ACP + L-threonyl-AMP <=> AMP + H+ + L-Threonyl-Threonyl-Carrier-Proteins
  unnamed reaction, rxn48458; MetaCyc RXN-19454; not balanced as written (MI:C:3/H:4/N:1/O:1/R:1|CI:2)
UDP-glucose + Kaempferol 3-O-glucoside <=> UDP + H+ + kaempferol 3-O-beta-gentiobioside
  unnamed reaction, rxn48460; dG'0 -3.0 +/- 0.6 kcal/mol (eQuilibrator); MetaCyc RXN-13830
H2O + S-Methyl-L-methionine => H+ + L-Homoserine + Methyl sulfide
  unnamed reaction, rxn48461; MetaCyc RXN-19156
H2O + Long-Chain-Acyl-CoAs <=> CoA + H+ + Long-Chain-Fatty-Acids
  unnamed reaction, rxn48463; MetaCyc RXN-16395
Phytosphingosine + VERY-LONG-CHAIN-FATTY-ACYL-COA <=> CoA + H+ + Phytoceramides
  4-hydroxysphinganine N-acyltransferase, rxn48464; MetaCyc RXN3O-328; not balanced as written (MI:C:-22/H:-45/R:1)
O2 + Sophoradiol + Reduced flavin <=> H2O + H+ + Soyasapogenol B + Flavin
  unnamed reaction, rxn48465; MetaCyc RXN-8084
beta-Carotene + 2 Acceptor <=> 3,4,3',4'-tetradehydro-beta,beta-carotene + 2 Donor-H2
  unnamed reaction, rxn48467; MetaCyc RXN-8194; not balanced as written (CPDFORMERROR)
H+ + TTP + N-Acetyl-alpha-D-glucosamine 1-phosphate <=> PPi + dTDP-N-acetyl-alpha-D-glucosamine
  unnamed reaction, rxn48469; dG'0 -1.5 +/- 0.6 kcal/mol (eQuilibrator); MetaCyc RXN-19881
H2O + Taxiphyllin <=> D-Glucose + HCN + p-Hydroxybenzaldehyde
  unnamed reaction, rxn48470; MetaCyc RXN-13600
Acetyl-CoA + 3,15-diacetoxyscirpenol <=> CoA + 3,4,15-triacetoxyscirpenol
  3,15-diacetoxyscirpenol acetyltransferase, rxn48471; MetaCyc RXN-17039
UDP-glucose + Isorhamnetin <=> UDP + H+ + isorhamnetin 3-O-glucoside
  isorhamnetin 3-O-glucosyltransferase, rxn48472; dG'0 -18.0 +/- 0.5 kcal/mol (eQuilibrator); MetaCyc RXN-13976
ATP + L-Serine + CPD-17994 <=> PPi + AMP + H+ + ACP + N-desmethylequisetin
  equisitin synthetase, rxn48473; MetaCyc RXN-16693; not balanced as written (MI:C:-3/H:-5/N:-1/O:-1/R:-1|CI:-3)
O2 + 2 H+ + Acetochlor + 2 Reduced-ferredoxins <=> H2O + 2 Oxidized-ferredoxins + 2-chloro-N-(2-ethyl,6-methylphenyl)acetamide + ethyl formate
  unnamed reaction, rxn48474; MetaCyc RXN-17549
H2O + MIPC <=> H+ + Alpha-hydroxyphytoceramides + D-mannosyl-1D-myo-inositol (1)-monophosphate
  unnamed reaction, rxn48475; MetaCyc RXN-13731; not balanced as written (MI:H:-2/R:1|CI:-1)
NTP + Adenosyl cobinamide <=> H+ + NDP + Adenosyl cobinamide phosphate
  unnamed reaction, rxn48476; MetaCyc 2.7.1.156-RXN
H2O + Protein-L-Ser-L-Asp <=> Proteins-With-N-Terminal-Asp + Proteins-With-C-Terminal-Ser
  unnamed reaction, rxn48477; MetaCyc RXN-17474
H2O + NADP + Gentisate aldehyde => NADPH + 2 H+ + Gentisate
  gentisaldehyde dehydrogenase, rxn48478; dG'0 -8.5 +/- 0.4 kcal/mol (eQuilibrator); MetaCyc RXN-15478
Scopoletin => (Z)-6'-hydroxyferulate
  unnamed reaction, rxn48479; MetaCyc RXN-14072; not balanced as written (MI:H:-1/O:-1|CI:1)
H2O + Linustatin => Acetone cyanhydrin + Gentiobiose
  unnamed reaction, rxn48480; MetaCyc RXN-13646
H2O + 2-hydroxyisobutyramide => NH3 + 2-hydroxy-2-methylpropanoate
  unnamed reaction, rxn48481; dG'0 -4.6 +/- 0.6 kcal/mol (eQuilibrator); MetaCyc RXN-17608
trichotriol => H2O + isotrichotriol
  unnamed reaction, rxn48482; dG'0 -13.5 +/- 0.7 kcal/mol (eQuilibrator); MetaCyc RXN-17033
R(+)-3,4-dihydroxyphenyllactate + NAD-P-OR-NOP <=> H+ + 3-(3,4-Dihydroxyphenyl)pyruvate + NADH-P-OR-NOP
  unnamed reaction, rxn48483; MetaCyc RXN-7632
O2 + 5,10-dihydro-9-dimethylallylphenazine 1-carboxylate => H2O + endophenazine A
  unnamed reaction, rxn48485; MetaCyc RXN-15416; not balanced as written (MI:O:-1)
CPD-185 <=> 4-Carboxy-2-hydroxy-cis,cis-muconate
  unnamed reaction, rxn48486; dG'0 0.0 +/- 0.0 kcal/mol (eQuilibrator); MetaCyc RXN-13747
Aminoethanol + CDPDIACYLGLYCEROL <=> CMP + H+ + L-1-PHOSPHATIDYL-ETHANOLAMINE
  unnamed reaction, rxn48487; MetaCyc RXN-15544
2-benzyl-2-hydroxybutanedioate <=> 3-Benzylmalic acid
  unnamed reaction, rxn48489; dG'0 1.8 +/- 0.2 kcal/mol (eQuilibrator); MetaCyc RXN-14463
O2 + 2 H+ + Linoleoyl-CoA + 2 FERROCYTOCHROME-B5 <=> 2 H2O + alpha-Linolenoyl-CoA + 2 FERRICYTOCHROME-B5
  unnamed reaction, rxn48490; MetaCyc RXN-16228
O2 + 2 H+ + 2 Reduced-ferredoxins + 20-dehydro,23-deoxy-O-mycaminosyltylonolide <=> 2 H2O + 2 Oxidized-ferredoxins + 20-Oxo-5-O-beta-mycaminosyltylactone
  unnamed reaction, rxn48491; MetaCyc RXN-15061
Aequorin-dioxetanone <=> CO2 + Excited-blue-fluorescent-proteins
  unnamed reaction, rxn48493; MetaCyc RXN-18862
H2O + H+ + Coalpha-[alpha-(5-hydroxybenzimidazolyl)]-Cobeta-adenosylcobamide 5'-phosphate <=> Phosphate + Coalpha-[alpha-(5-hydroxybenzimidazolyl)]-Cobeta-adenosylcobamide
  unnamed reaction, rxn48494; MetaCyc RXN-19320; not balanced as written (MI:-:-2|CI:-1)
O2 + Reduced flavin + 2-hydroxy trichodiene <=> H2O + H+ + Flavin + 12,13-epoxy-9,10-trichoene-2-ol
  unnamed reaction, rxn48495; MetaCyc RXN-17030
B12-Corrinoid-Adenosyltranferase <=> Calomide + RH
  unnamed reaction, rxn48497; MetaCyc RXN-19366; not balanced as written (MI:-:1|CI:-1)
H2O + 20(S)-ginsenoside Rg3 => D-Glucose + ginsenoside Rh2
  unnamed reaction, rxn48498; dG'0 -3.2 +/- 0.4 kcal/mol (eQuilibrator); MetaCyc RXN-11142
NADPH + H+ + 4-dehydro-tetracenomycin C <=> NADP + Tetracenomycin C
  unnamed reaction, rxn48499; dG'0 -2.2 +/- 0.4 kcal/mol (eQuilibrator); MetaCyc RXN-18107
2-oxindole-3-acetyl-asp + Glucosylated-Glucose-Acceptors <=> OxIAA-Asp-N-Glc
  unnamed reaction, rxn48500; MetaCyc RXN-9097; not balanced as written (MI:H:-1/O:-1/R:-1)
O2 + 19-Oxotestosterone + Reduced flavin <=> H2O + Formate + 2 H+ + Estradiol + Flavin
  19-oxotestosterone 2-betahydroxylation, rxn48501; MetaCyc RXN66-349
NADPH + O2 + H+ + (2-aminobenzoyl)acetate => H2O + NADP + 2-(hydroxylamino)benzoylacetate
  unnamed reaction, rxn48502; MetaCyc RXN-17712
O2 + Itaconate + Reduced flavin <=> H2O + Flavin + 2-hydroxyparaconate
  unnamed reaction, rxn48503; MetaCyc RXN-19903
S-Adenosyl-L-methionine + Norajmaline <=> S-Adenosyl-homocysteine + ajmaline
  unnamed reaction, rxn48504; MetaCyc RXN-8221
ATP + L-Threonine + CPD-17744 <=> ADP + Phosphate + H+ + CPD-17746
  unnamed reaction, rxn48505; MetaCyc RXN-16504
O2 + Hexahomomethionine + Reduced flavin <=> H2O + 2 H+ + Flavin + N-hydroxyhexahomomethioniate
  unnamed reaction, rxn48507; MetaCyc RXN-13027
alpha-D-Ribose 5-phosphate <=> ribose-5-phosphate
  unnamed reaction, rxn48508; dG'0 -0.1 +/- 0.4 kcal/mol (eQuilibrator); MetaCyc RXN-14997
Acetyl-CoA + aszonalenin <=> CoA + LL-S490beta
  aszonalenin N-acetyltransferase, rxn48509; MetaCyc RXN-15669
H2O + gamma-L-glutamyl-(S)-methyl-L-cysteine <=> L-Glutamate + Cysteine, S-methyl-
  unnamed reaction, rxn48510; dG'0 -3.5 +/- 0.7 kcal/mol (eQuilibrator); MetaCyc RXN-16201
L-Cysteine + Chinone => 2-amino-3-[(2,5-dihydroxyphenyl)sulfanyl]propanoate
  unnamed reaction, rxn48512; MetaCyc RXN-18844
H2O + ATP + fumiquinazoline F-indoline-3'-ol + CPD-17882 <=> PPi + AMP + 2 H+ + CPD-17883
  unnamed reaction, rxn48513; MetaCyc RXN-16585
H2O + glucosyl-oleandomycin => D-Glucose + Romicil
  unnamed reaction, rxn48516; dG'0 -3.2 +/- 0.4 kcal/mol (eQuilibrator); MetaCyc RXN-12920
UDP-glucose + Protopanaxadiol <=> UDP + H+ + (3beta,12beta)-3,12-dihydroxydammar-24-en-20-yl beta-D-glucopyranoside
  unnamed reaction, rxn48519; MetaCyc RXN-19697
ATP + CoA + 2-Methylbutyrate <=> PPi + AMP + 2-Methylbutyryl-CoA
  unnamed reaction, rxn48520; dG'0 -2.8 +/- 0.4 kcal/mol (eQuilibrator); MetaCyc RXN-18448; Rhea 46180, 46181, 46182, 46183
H2O + 5,10-Methenyltetrahydromethanopterin <=> H+ + 10-formyl-5,6,7,8-tetrahydromethanopterin
  unnamed reaction, rxn48522; dG'0 -3.3 +/- 0.7 kcal/mol (eQuilibrator); MetaCyc RXN-18265
UDPglucuronate + Scutellarein <=> UDP + H+ + 5,6-dihydroxy-2-(4-hydroxyphenyl)-4-oxo-4H-chromen-7-yl beta-D-glucopyranosiduronate
  unnamed reaction, rxn48523; dG'0 -17.3 +/- 0.5 kcal/mol (eQuilibrator); MetaCyc RXN-14058; Rhea 28318, 28319, 28320, 28321
gamma-Carotene + 2 Acceptor <=> Chlorobactene + 2 Donor-H2
  unnamed reaction, rxn48524; MetaCyc RXN-19135; not balanced as written (CPDFORMERROR)
H2O + [(3S)-4-(6-methyloctanoyl)-5-oxooxolan-3-yl]methyl phosphate => Phosphate + (4R)-4-(hydroxymethyl)-3-(6-methyloctanoyl)oxolan-2-one
  unnamed reaction, rxn48527; dG'0 -3.6 +/- 0.3 kcal/mol (eQuilibrator); MetaCyc RXN1UA-63
O2 + 2 H+ + (11Z,14Z,17Z)-icosa-11,14,17-trienoyl-CoA + 2 FERROCYTOCHROME-B5 <=> 2 H2O + (5Z,11Z,14Z,17Z)-icosa-5,11,14,17-tetraenoyl-CoA + 2 FERRICYTOCHROME-B5
  unnamed reaction, rxn48528; MetaCyc RXN-11678
2,4,6-trinitrophenol dihydride-Meisenheimer complex, aci-nitro form <=> 2,4,6-trinitrophenol dihydride-Meisenheimer complex, nitro form
  unnamed reaction, rxn48529; MetaCyc RXN-16311
O2 + GSH + (E)-4-Hydroxyphenylacetaldehyde-oxime + Reduced flavin <=> 2 H2O + H+ + Flavin + (E)-1-(glutathion-S-yl)-N-hydroxy-2-(4-hydroxyphenyl)ethan-1-imine
  unnamed reaction, rxn48530; MetaCyc RXN-18758
tabtoxinine-beta-lactam => tetrahydrodipicolinate
  unnamed reaction, rxn48531; MetaCyc RXN-19260; not balanced as written (MI:H:5/N:1|CI:2)
2 O2 + 2 Reduced flavin + (3R, 7S)-12-OH-JA-Ile <=> 3 H2O + 3 H+ + 2 Flavin + (+)-7-epi-12-hydroxy-12-oxojasmonoyl-L-isoleucine
  unnamed reaction, rxn48532; MetaCyc RXN-18487
2-chloro-2-(2-chloro-5-oxofuran-2-yl)acetate <=> H+ + Cl- + 5-chloro-4-carboxymethylene-but-2-en-4-olide
  unnamed reaction, rxn48533; MetaCyc RXN-17092
O2 + 6-cis-tridecenoyl-CoA => H2O2 + 2-trans,6-cis-tridecadienoyl-CoA
  unnamed reaction, rxn48534; MetaCyc RXN-14771
NADP + (R)-2-hydroxybutyrate <=> NADPH + H+ + 2-Oxobutyrate
  (R)-2-hydroxybutanoate dehydrogenase (NADP+), rxn48536; MetaCyc RXN-13719
S-Adenosyl-L-methionine + carboxy-fusarin C <=> S-Adenosyl-homocysteine + Fusarin C
  unnamed reaction, rxn48537; MetaCyc RXN-16744
H2O + O2 + 3,5-dihydroxy-1,4-naphthoquinol => Pyruvate + 2 H+ + 2,3-Dihydroxybenzoate
  unnamed reaction, rxn48538; MetaCyc RXN-17965
UDP-glucose + cyanidin 3-O-[2"-O-(xylosyl)] glucoside => UDP + H+ + cyanidin 3-sambubioside 5-glucoside
  unnamed reaction, rxn48540; dG'0 -18.3 +/- 0.5 kcal/mol (eQuilibrator); MetaCyc RXN-16780
H2O + CO2 => ATP + Formate + H+
  unnamed reaction, rxn48541; MetaCyc RXN0-745; not balanced as written (MI:C:-10/H:-12/N:-5/O:-12/P:-3|CI:4)
ATP + N6-L-threonylcarbamoyladenine37-tRNAs <=> ADP + Phosphate + H+ + Cyclic-N6-threonylcarbamoyl-A37-tRNAs
  unnamed reaction, rxn48542; MetaCyc RXN0-7115
Cobalt-factor III + Donor-H2 <=> Cobalt-precorrin 3 + Acceptor
  unnamed reaction, rxn48543; MetaCyc RXN-14315; not balanced as written (CPDFORMERROR)
Donor-H2 + urolithin M5 <=> H2O + Acceptor + urolithin E
  unnamed reaction, rxn48544; MetaCyc RXN-19222; not balanced as written (CPDFORMERROR)
UDP-glucose + 2-phenylethanol <=> UDP + H+ + 2-phenylethyl beta-D-glucopyranoside
  phenylethanol glucosyltransferase, rxn48549; dG'0 -3.0 +/- 0.6 kcal/mol (eQuilibrator); MetaCyc RXN-13540
2 O2 + 2 Reduced flavin + 11-hydroxyferruginol <=> 3 H2O + 2 H+ + 2 Flavin + 11-hydroxysugiol
  unnamed reaction, rxn48551; MetaCyc RXN-18902
S-Adenosyl-L-methionine + NN-Dimethyl-Ornithine-Lipid <=> S-Adenosyl-homocysteine + H+ + NNN-Trimethyl-Ornithine-Lipid
  unnamed reaction, rxn48552; MetaCyc RXN-18676
S-Adenosyl-L-methionine + Decanoyl-CoA => CoA + CO2 + H+ + 5-Methylthioadenosine + 3-aminotridec-2-en-4-one
  unnamed reaction, rxn48554; MetaCyc RXN-16241
NADH + O2 + H+ + Canthaxanthin => H2O + NAD + 2-hydroxycanthaxanthin
  unnamed reaction, rxn48555; MetaCyc RXN-16442
O2 + Reduced flavin + 6-hydroxytyphasterol <=> 2 H2O + H+ + Flavin + Typhasterol
  unnamed reaction, rxn48556; MetaCyc RXN-16171
H2O + Prostaglandin H2 + Acceptor <=> PGG2 + Donor-H2
  unnamed reaction, rxn48559; MetaCyc RXN-16677; not balanced as written (CPDFORMERROR)
2,3-dihydroxybenzoate-VibB + CPD-12087 <=> ACP + DHB-cysteinyl-Cysteinyl-Carrier-Proteins
  unnamed reaction, rxn48560; MetaCyc RXN-19495; not balanced as written (CI:-1)
NAD-P-OR-NOP + dimeric rubrofusarin-9-hydroxyrubrofusarin <=> H+ + NADH-P-OR-NOP + fuscofusarin
  unnamed reaction, rxn48561; MetaCyc RXN-16929
H2O + UDP-2,4-diacetamido-2,4,6-trideoxy-beta-L-gulopyranose => UDP + H+ + 2,4-diacetamido-2,4,6-trideoxy-beta-L-gulopyranose
  unnamed reaction, rxn48562; dG'0 -5.2 +/- 0.4 kcal/mol (eQuilibrator); MetaCyc RXN-17079
Pectin <=> Methanol + D-Galacturonate + 5-Dehydro-4-deoxy-D-glucuronate
  unnamed reaction, rxn48563; MetaCyc RXN-19783; not balanced as written (MI:C:-8/H:-10/O:-3/R:-2|CI:-2)
O2 + cyclo[(Z)-alpha,beta-didehydrophenylalanyl-L-leucyl] <=> H2O2 + H+ + Albonoursin
  unnamed reaction, rxn48564; MetaCyc RXN-14309
S-Adenosyl-L-methionine + 3-O-methylmyricetin <=> S-Adenosyl-homocysteine + H+ + 3,7-dimethylmyricetin
  3-O-methylmyricetin 7-O-methyltransferase, rxn48565; MetaCyc RXN-13921
O2 + H+ + Nocardicin C + 2 Reduced-ferredoxins <=> H2O + 2 Oxidized-ferredoxins + 2'-N-hydroxy-nocardicin c
  unnamed reaction, rxn48566; MetaCyc RXN-17840
H+ + Aminated-Amine-Donors + GDP-3-dehydro-6-deoxy-alpha-D-mannose <=> Deaminated-Amine-Donors + GDP-mycosamine
  unnamed reaction, rxn48567; MetaCyc RXN-15970; not balanced as written (CI:-1)
Peptidyl(2-hydroxyglycine) <=> Glyoxalate + Peptidyl amide
  Peptidylamidoglycolate peptidylamide-lyase, rxn48574; KEGG R03874
2 CPD1G-1344 => TRHL + alpha,alpha'-Trehalose 6,6'-bismycolate
  alpha,alpha'-trehalose-6-mycolate:alpha,alpha'-trehalose-6-mycolate 6'-mycolyltransferase, rxn48575; MetaCyc RXN1G-874; not balanced as written (MI:C:-92/H:-180)
Lipid hydroperoxide + Protein dithiol <=> H2O + Alcohol + Protein disulfide
  10008, rxn48593; Rhea 10008, 10009, 10010, 10011
S-Adenosyl-L-methionine + L-lysyl-[histone] <=> S-Adenosyl-homocysteine + H+ + N(6)-methyl-L-lysyl-[histone]
  10024, rxn48594; Rhea 10024, 10025, 10026, 10027; not balanced as written (CPDFORMERROR)
H2O + Protein-C-terminal-L-glutamine <=> NH3 + [protein]-C-terminal-L-glutamate
  10032, rxn48595; Rhea 10032, 10033, 10034, 10035; not balanced as written (CPDFORMERROR)
UDP-glucose + 4-O-[(D-ribitylphospho)(n)-D-ribitylphospho-(2R)-glycerylphospho]-N-acetyl-beta-D-mannosaminyl-(1->4)-N-acetyl-alpha-D-glucosaminyl di-trans,octa-cis-undecaprenyl diphosphate <=> UDP + H+ + 4-O-[(2-beta-D-glucosyl-D-ribitylphospho)(n)-D-ribitylphospho-(2R)-glycerylphospho]-N-acetyl-beta-D-mannosaminyl-(1->4)-N-acetyl-alpha-D-glucosaminyl di-trans,octa-cis-undecaprenyl diphosphate
  10068, rxn48596; Rhea 10068, 10069, 10070, 10071; not balanced as written (CPDFORMERROR)
S-Adenosyl-L-methionine + Long-Chain-Acyl-ACPs <=> H+ + 5-Methylthioadenosine + ACP + N-Acyl-L-homoserine lactone
  10096, rxn48597; Rhea 10096, 10097, 10098, 10099; not balanced as written (MI:C:-15/H:-28/N:-1/O:-1/R:-1|CI:-2)
H2O + Steryl-Esters <=> Carboxylic acid + Sterols
  10100, rxn48598; Rhea 10100, 10101, 10102, 10103
O2 + 2-Oxoglutarate + gibberellin A20 => CO2 + Succinate + gibberellin A1
  10104, rxn48599; Rhea 10104, 10105, 10106, 10107
H2O + H+ + adenosine in double-stranded RNA <=> NH3 + inosine in double-stranded RNA
  10120, rxn48600; Rhea 10120, 10121, 10122, 10123; not balanced as written (CPDFORMERROR)
H2O + a ribonucleoside 3'-phosphate <=> Phosphate + Nucleoside
  10144, rxn48601; Rhea 10144, 10145, 10146, 10147
O2 + Dihydrochelirubine + reduced [NADPH--hemoprotein reductase] <=> H2O + H+ + 12-Hydroxychelirubine + oxidized [NADPH--hemoprotein reductase]
  10156, rxn48602; Rhea 10156, 10157, 10158, 10159; not balanced as written (CPDFORMERROR)
15,16-Dihydrobiliverdin + oxidized 2[4Fe-4S]-[ferredoxin] <=> 2 H+ + Biliverdin + reduced 2[4Fe-4S]-[ferredoxin]
  10168, rxn48603; Rhea 10168, 10169, 10170, 10171; not balanced as written (CPDFORMERROR)
H2O + H+ + (CH3)2NH + oxidized [electron-transfer flavoprotein] <=> Formaldehyde + Methanamine + Reduced electron-transferring flavoprotein
  10204, rxn48604; Rhea 10204, 10205, 10206, 10207; not balanced as written (CPDFORMERROR)
L-Arginyl-tRNA + an N-terminal L-alpha-aminoacyl-[protein] <=> H+ + tRNA(Arg) + N-terminal L-arginyl-L-amino acid-[protein]
  10208, rxn48605; Rhea 10208, 10209, 10210, 10211; not balanced as written (CPDFORMERROR)
NAD + a 2,3-saturated acyl-[ACP] <=> NADH + H+ + a (2E)-enoyl-[ACP]
  10240, rxn48606; Rhea 10240, 10241, 10242, 10243; not balanced as written (CPDFORMERROR)
H2O + ATP + [(1->4)-6-phospho-alpha-D-glucosyl](n) <=> Phosphate + AMP + 2 H+ + [(1->4)-3,6-bisphospho-alpha-D-glucosyl](n)
  10256, rxn48607; Rhea 10256, 10257, 10258, 10259; not balanced as written (CPDFORMERROR)
ATP + a 1,2-diacyl-sn-glycerol <=> ADP + H+ + a 1,2-diacyl-sn-glycero-3-phosphate
  10272, rxn48608; Rhea 10272, 10273, 10274, 10275
L-1-Lysophosphatidylethanolamine + Long-Chain-Acyl-ACPs <=> ACP + a 1,2-diacyl-sn-glycero-3-phosphoethanolamine
  10304, rxn48609; Rhea 10304, 10305, 10306, 10307; not balanced as written (MI:C:-15/H:-28/N:-1/O:-1/R:-1|CI:-2)
NADP + an L-glycol <=> NADPH + H+ + a 2-hydroxycarbonyl
  10324, rxn48610; Rhea 10324, 10325, 10326, 10327
NAD + an L-glycol <=> NADH + H+ + a 2-hydroxycarbonyl
  10328, rxn48611; Rhea 10328, 10329, 10330, 10331
a 2-acyl-sn-glycero-3-phosphocholine + an acyl-CoA <=> CoA + a 1,2-diacyl-sn-glycero-3-phosphocholine
  10332, rxn48612; Rhea 10332, 10333, 10334, 10335
Farnesyldiphosphate => PPi + (-)-premnaspirodiene
  10340, rxn48613; Rhea 10340, 10341, 10342, 10343
1-Alkenylglycerophosphocholine + an acyl-CoA <=> CoA + 1-O-(1Z-alkenyl)-2-acyl-sn-glycero-3-phosphocholine
  10344, rxn48614; Rhea 10344, 10345, 10346, 10347
H2O + NAD + L-Amino acid <=> NADH + NH3 + H+ + a 2-oxocarboxylate
  10396, rxn48615; Rhea 10396, 10397, 10398, 10399
Fumarate + Toluol <=> 2-benzylsuccinate
  10416, rxn48616; dG'0 -10.2 +/- 0.5 kcal/mol (eQuilibrator); Rhea 10416, 10417, 10418, 10419
7alpha,12alpha-dihydroxy-3-oxochol-4-en-24-oyl-CoA => H2O + 12alpha-hydroxy-3-oxochola-4,6-dien-24-oyl-CoA
  10436, rxn48617; Rhea 10436, 10437, 10438, 10439
O2 + 2-Oxoglutarate + a flavanone <=> H2O + CO2 + Succinate + a flavone
  10448, rxn48618; Rhea 10448, 10449, 10450, 10451
O2 + 2-amino-3-{[cyano(1H-indol-3-yl)methyl]sulfanyl}propanoic acid + reduced [NADPH--hemoprotein reductase] <=> 2 H2O + 2 H+ + HCN + (R)-dihydrocamalexate + oxidized [NADPH--hemoprotein reductase]
  10452, rxn48619; Rhea 10452, 10453, 10454, 10455; not balanced as written (CPDFORMERROR)
Acetyl-CoA + Maltose <=> CoA + 1-O-acetylmaltose
  10456, rxn48620; Rhea 10456, 10457, 10458, 10459
prostaglandin A1 => Prostaglandin C1
  10460, rxn48621; Rhea 10460, 10461, 10462, 10463
UDP-D-galactopyranose + a 1,2-diacyl-3-O-(beta-D-galactosyl)-sn-glycerol <=> UDP + H+ + 1,2-diacyl-3-O-[alpha-D-galactosyl-(1->6)-beta-D-galactosyl]-sn-glycerol
  10520, rxn48622; Rhea 10520, 10521, 10522, 10523
O2 + Dihydrosanguinarine + reduced [NADPH--hemoprotein reductase] <=> H2O + H+ + 10-Hydroxydihydrosanguinarine + oxidized [NADPH--hemoprotein reductase]
  10528, rxn48623; Rhea 10528, 10529, 10530, 10531; not balanced as written (CPDFORMERROR)
O2 + D-Glucose => H2O2 + 2-dehydro-D-glucose
  10552, rxn48624; Rhea 10552, 10553, 10554, 10555
ATP + L-Glutamate + (6S)-5,6,7,8-tetrahydrofolyl-(gamma-L-Glu)(n) <=> ADP + Phosphate + H+ + (6S)-5,6,7,8-tetrahydrofolyl-(gamma-L-Glu)(n+1)
  10580, rxn48625; Rhea 10580, 10581, 10582, 10583; not balanced as written (CPDFORMERROR)
NADPH + 4 H+ + 3 Malonyl-CoA + 4-coumaroyl-CoA => H2O + NADP + 4 CoA + 3 CO2 + Isoliquiritigenin
  10584, rxn48626; Rhea 10584, 10585, 10586, 10587
8 NADPH + 12 H+ + 4 L-methylmalonyl-CoA + long-chain fatty acyl-[mycocerosate synthase] <=> 4 H2O + 8 NADP + 4 CoA + 4 CO2 + tetramethylated-mycocerosoyl-[mycocerosate synthase]
  10588, rxn48627; Rhea 10588, 10589, 10590, 10591; not balanced as written (CPDFORMERROR)
O2 + a 3',5'-unsubstituted flavanone + reduced [NADPH--hemoprotein reductase] <=> H2O + H+ + a 3'-hydroxy,5'-unsubstituted flavanone + oxidized [NADPH--hemoprotein reductase]
  10592, rxn48628; Rhea 10592, 10593, 10594, 10595; not balanced as written (CPDFORMERROR)
ATP + L-tyrosyl-[protein] <=> ADP + H+ + O-phospho-L-tyrosyl-[protein]
  10596, rxn48629; Rhea 10596, 10597, 10598, 10599; not balanced as written (CPDFORMERROR)
H2O + a 1,2-diacyl-sn-glycero-3-phosphocholine <=> H+ + Phosphocholine + a 1,2-diacyl-sn-glycerol
  10604, rxn48630; Rhea 10604, 10605, 10606, 10607
O2 + (E)-Cinnamate + reduced [NADPH--hemoprotein reductase] <=> H2O + H+ + 4-Coumarate + oxidized [NADPH--hemoprotein reductase]
  10608, rxn48631; Rhea 10608, 10609, 10610, 10611; not balanced as written (CPDFORMERROR)
UDP-xylose + N(4)-{beta-D-GlcNAc-(1->2)-alpha-D-Man-(1->3)-[beta-D-GlcNAc-(1->2)-alpha-D-Man-(1->6)]-beta-D-Man-(1->4)-beta-D-GlcNAc-(1->4)-beta-D-GlcNAc}-L-asparaginyl-[protein] <=> UDP + H+ + N(4)-{beta-D-GlcNAc-(1->2)-alpha-D-Man-(1->3)-[beta-D-GlcNAc-(1->2)-alpha-D-Man-(1->6)]-[beta-D-Xyl-(1->2)]-beta-D-Man-(1->4)-beta-D-GlcNAcl-(1->4)-beta-D-GlcNAc}-L-asparaginyl-[protein]
  10612, rxn48632; Rhea 10612, 10613, 10614, 10615; not balanced as written (CPDFORMERROR)
NAD + D-Mannonate <=> NADH + H+ + aldehydo-D-mannuronate
  10632, rxn48633; dG'0 6.9 +/- 0.3 kcal/mol (eQuilibrator); Rhea 10632, 10633, 10634, 10635
NADP + D-Mannonate <=> NADPH + H+ + aldehydo-D-mannuronate
  10636, rxn48634; dG'0 6.9 +/- 0.3 kcal/mol (eQuilibrator); Rhea 10636, 10637, 10638, 10639
H2O + 2-Pyrone-4,6-dicarboxylate => H+ + 4-Carboxy-2-hydroxy-cis,cis-muconate
  10644, rxn48635; Rhea 10644, 10645, 10646, 10647
L-seryl-[protein] <=> D-seryl-[protein]
  10660, rxn48636; Rhea 10660, 10661, 10662, 10663; not balanced as written (CPDFORMERROR)
cyclobutadithymidine in DNA <=> a thymidine dimer in DNA
  10672, rxn48637; Rhea 10672, 10673, 10674, 10675; not balanced as written (CPDFORMERROR)
H2O + O-phospho-L-tyrosyl-[protein] <=> Phosphate + L-tyrosyl-[protein]
  10684, rxn48638; Rhea 10684, 10685, 10686, 10687; not balanced as written (CPDFORMERROR)
ATP + Carboxylic acid + holo-[mycocerosate synthase] <=> PPi + AMP + long-chain fatty acyl-[mycocerosate synthase]
  10696, rxn48639; Rhea 10696, 10697, 10698, 10699; not balanced as written (CPDFORMERROR)
H2O + Limonene-1-2-epoxides <=> Menth-8-ene-1,2-diol
  10700, rxn48640; Rhea 10700, 10701, 10702, 10703
GTP + H+ + Glucose-1-phosphate <=> PPi + GDP-D-glucose
  10708, rxn48641; dG'0 0.1 +/- 1.0 kcal/mol (openTECR); Rhea 10708, 10709, 10710, 10711
ATP + O2 + Photinus luciferin <=> CO2 + PPi + AMP + Oxidized Photinus luciferin + Sulfur-Acceptors
  10732, rxn48642; Rhea 10732, 10733, 10734, 10735; not balanced as written (MI:H:-1/R:1|CI:-1)
NAD + 1-Alcohol <=> NADH + H+ + an_aldehyde
  10736, rxn48643; Rhea 10736, 10737, 10738, 10739
NAD + Secondary alcohol <=> NADH + H+ + a ketone
  10740, rxn48644; Rhea 10740, 10741, 10742, 10743
O2 + 2-Oxoglutarate + Resivit => H2O + CO2 + Succinate + H+ + (4S)-2,3-dehydroleucocyanidin
  10764, rxn48645; Rhea 10764, 10765, 10766, 10767
O2 + 2-Oxoglutarate + N(6)-methyl-L-lysyl(36)-[histone H3] <=> CO2 + Succinate + Formaldehyde + L-lysyl(36)-[histone H3]
  10784, rxn48646; Rhea 10784, 10785, 10786, 10787; not balanced as written (CPDFORMERROR)
H2O + D-Glucosaminylphosphatidylinositol <=> 2 H+ + 6-(alpha-D-Glucosaminyl)-1D-myo-inositol + a 1,2-diacyl-sn-glycero-3-phosphate
  10832, rxn48647; Rhea 10832, 10833, 10834, 10835
UDP-D-galactopyranose + a N-(2-hydroxyacyl)sphing-4-enine <=> UDP + H+ + a 1-(beta-D-galactosyl)-2-(2-hydroxyacyl)sphing-4-enine
  10856, rxn48649; Rhea 10856, 10857, 10858, 10859
a 1,2-diacyl-sn-glycerol + an acyl-CoA <=> CoA + a triacyl-sn-glycerol
  10868, rxn48650; Rhea 10868, 10869, 10870, 10871
H2O + H+ + N-acyl-L-aspartate <=> L-Aspartate + a carboxylate
  10872, rxn48651; Rhea 10872, 10873, 10874, 10875
Glyoxalate + L-Amino acid <=> Glycine + 2-Oxo acid
  10900, rxn48652; Rhea 10900, 10901, 10902, 10903
Sulfur-Acceptors + [cypemycin](1-18)-L-Cys-L-Leu-L-Val-L-Cys <=> CO2 + H2S + Donor-H2 + C(3,19),S(21)-[cypemycin](1-18)-L-Ala-L-Leu-N-thioethenyl-L-valinamide
  10904, rxn48653; Rhea 10904, 10905, 10906, 10907; not balanced as written (CPDFORMERROR)
O2 + ent-kaur-16-en-19-al + reduced [NADPH--hemoprotein reductase] <=> H2O + 2 H+ + Kaurenic acid + oxidized [NADPH--hemoprotein reductase]
  10928, rxn48654; Rhea 10928, 10929, 10930, 10931; not balanced as written (CPDFORMERROR)
CoA + GTP + a carboxylate <=> Phosphate + GDP + H+ + an acyl-CoA
  10968, rxn48655; Rhea 10968, 10969, 10970, 10971
H+ + Phosphoramidate + D-hexose <=> NH3 + alpha-D-hexose 1-phosphate
  10972, rxn48656; Rhea 10972, 10973, 10974, 10975; not balanced as written (CPDFORMERROR)
S-Adenosyl-L-methionine + 2-methylpropanal oxime <=> S-Adenosyl-homocysteine + H+ + 2-methylpropanal O-methyloxime
  10996, rxn48657; Rhea 10996, 10997, 10998, 10999
H2O + a 5'-end triphospho-(purine-ribonucleoside) in mRNA <=> Phosphate + H+ + a 5'-end diphospho-(purine-ribonucleoside) in mRNA
  11008, rxn48658; Rhea 11008, 11009, 11010, 11011; not balanced as written (CPDFORMERROR)
H2O + Haloacetate <=> 2 H+ + Glycolate + Sulfur-Acceptors
  11044, rxn48660; Rhea 11044, 11045, 11046, 11047; not balanced as written (CI:1)
2-Acetyl-1-alkyl-sn-glycero-3-phosphocholine + 1-organyl-2-lyso-sn-glycero-3-phospholipid <=> 1-Alkyl-sn-glycero-3-phosphocholine + 1-organyl-2-acetyl-sn-glycero-3-phospholipid
  11048, rxn48661; Rhea 11048, 11049, 11050, 11051
H2O + (5R)-5-O-[alpha-D-glucosyl-(1->2)-beta-D-galactosyl]-5-hydroxy-L-lysyl-[collagen] <=> D-Glucose + (5R)-5-O-(beta-D-galactosyl)-5-hydroxy-L-lysyl-[collagen]
  11068, rxn48662; Rhea 11068, 11069, 11070, 11071; not balanced as written (CPDFORMERROR)
3-phosphoadenylylsulfate + chondroitin beta-D-glucuronate <=> Adenosine 3-5-bisphosphate + 2 H+ + Chondroitin 6-sulfate
  11108, rxn48663; Rhea 11108, 11109, 11110, 11111; not balanced as written (CPDFORMERROR)
Acetyl-CoA + an alkane-alpha,omega-diamine <=> CoA + H+ + an N-acetylalkane-alpha,omega-diamine
  11116, rxn48664; Rhea 11116, 11117, 11118, 11119; not balanced as written (CPDFORMERROR)
3 H+ + 3 Malonyl-CoA + 4-coumaroyl-CoA => 4 CoA + 3 CO2 + Isosalipurpol
  11128, rxn48665; Rhea 11128, 11129, 11130, 11131
NADP + chlorophyllide a <=> NADPH + H+ + protochlorophyllide a
  11132, rxn48666; Rhea 11132, 11133, 11134, 11135
CMP-N-acetylneuraminate + beta-D-Galactosyl-1,3-N-acetyl-D-galactosaminyl-R <=> CMP + H+ + a beta-D-galactosyl-(1->3)-[N-acetyl-alpha-neuraminyl-(2->6)]-N-acetyl-alpha-D-galactosaminyl derivative
  11136, rxn48667; Rhea 11136, 11137, 11138, 11139
NADPH + O2 + 5-Pyridoxate => NADP + 2-(acetamidomethylene)-3-(hydroxymethyl)succinate
  11152, rxn48668; Rhea 11152, 11153, 11154, 11155
S-Adenosyl-L-methionine + a 1,2-diacyl-sn-glycero-3-phosphoethanolamine <=> S-Adenosyl-homocysteine + H+ + 1,2-diacyl-sn-glycero-3-phospho-N-methylethanolamine
  11164, rxn48669; Rhea 11164, 11165, 11166, 11167
H2O + (S)-2-Haloacid <=> H+ + Sulfur-Acceptors + a (2R)-2-hydroxycarboxylate
  11192, rxn48670; Rhea 11192, 11193, 11194, 11195, 16193, 16194; not balanced as written (CI:1)
ATP + H+ + Deoxyribonucleotide <=> ADP + 2'-Deoxyribonucleoside diphosphate
  11216, rxn48671; Rhea 11216, 11217, 11218, 11219
S-Adenosyl-L-methionine + a 5'-end (5'-triphosphoguanosine)-(purine-ribonucleoside) in mRNA <=> S-Adenosyl-homocysteine + a 5'-end (N(7)-methyl 5'-triphosphoguanosine)-(purine-ribonucleoside) in mRNA
  11220, rxn48672; Rhea 11220, 11221, 11222, 11223; not balanced as written (CPDFORMERROR)
H2O + [(3R)-hydroxybutanoate](n) <=> H+ + (R)-3-Hydroxybutanoate + [(3R)-hydroxybutanoate](n-1)
  11248, rxn48673; Rhea 11248, 11249, 11250, 11251; not balanced as written (CPDFORMERROR)
a_quinone + a (2R)-2-hydroxycarboxylate <=> H+ + a quinol + a 2-oxocarboxylate
  11272, rxn48674; Rhea 11272, 11273, 11274, 11275
an aliphatic aldoxime <=> H2O + H+ + R-CN
  11316, rxn48675; Rhea 11316, 11317, 11318, 11319
ATP + RNA(N) <=> PPi + RNA(n)-3'-adenine ribonucleotide
  11332, rxn48676; Rhea 11332, 11333, 11334, 11335; not balanced as written (CPDFORMERROR)
CTP + N-Acylneuraminate <=> PPi + a CMP-N-acyl-beta-neuraminate
  11344, rxn48677; Rhea 11344, 11345, 11346, 11347
NADH + Sulfur-Acceptors <=> NAD + H+ + Donor-H2
  11356, rxn48678; Rhea 11356, 11357, 11358, 11359; not balanced as written (CI:2)
O2 + 2-Oxoglutarate + 2-Trimethylaminoethylphosphonate => CO2 + Succinate + [(1R)-1-hydroxy-2-(trimethylamino)ethyl]phosphonate
  11380, rxn48679; MetaCyc RXN-21275; Rhea 11380, 11381, 11382, 11383
GDP-6-deoxy-alpha-D-altrose + sordaricin <=> GDP + H+ + 4'-O-demethylsordarin
  11400, rxn48680; Rhea 11400, 11401, 11402, 11403
ATP + L-threonyl-[myosin heavy-chain] <=> ADP + H+ + O-phospho-L-threonyl-[myosin heavy-chain]
  11424, rxn48681; Rhea 11424, 11425, 11426, 11427; not balanced as written (CPDFORMERROR)
O2 + Deoxyloganin + reduced [NADPH--hemoprotein reductase] <=> H2O + H+ + Loganin + oxidized [NADPH--hemoprotein reductase]
  11452, rxn48683; Rhea 11452, 11453, 11454, 11455; not balanced as written (CPDFORMERROR)
UDP-N-acetylglucosamine + N(4)-(alpha-D-Man-(1->3)-[alpha-D-Man-(1->3)-[alpha-D-Man-(1->6)]-alpha-D-Man-(1->6)]-beta-D-Man-(1->4)-beta-D-GlcNAc-(1->4)-beta-D-GlcNAc)-L-asparaginyl-[protein] (N-glucan mannose isomer 5A1,2) <=> UDP + H+ + N(4)-{beta-D-GlcNAc-(1->2)-alpha-D-Man-(1->3)-[alpha-D-Man-(1->3)-[alpha-D-Man-(1->6)]-alpha-D-Man-(1->6)]-beta-D-Man-(1->4)-beta-D-GlcNAc-(1->4)-beta-D-GlcNAc}-L-asparaginyl-[protein]
  11456, rxn48684; Rhea 11456, 11457, 11458, 11459; not balanced as written (CPDFORMERROR)
Retinol + an acyl-CoA <=> CoA + Retinyl ester
  11488, rxn48686; Rhea 11488, 11489, 11490, 11491
O2 + 2-Oxoglutarate + L-aspartyl-[protein] <=> CO2 + Succinate + 3-hydroxy-L-aspartyl-[protein]
  11508, rxn48687; Rhea 11508, 11509, 11510, 11511; not balanced as written (CPDFORMERROR)
2 ATP + 2 Cob(II)yrinate diamide + Reduced electron-transferring flavoprotein <=> 3 H+ + 2 Triphosphate + 2 Adenosyl cobyrinate diamide + oxidized [electron-transfer flavoprotein]
  11528, rxn48688; Rhea 11528, 11529, 11530, 11531; not balanced as written (CPDFORMERROR)
NAD + an N-acyl-D-mannosamine <=> NADH + H+ + an N-acyl-D-mannosaminolactone
  11540, rxn48689; Rhea 11540, 11541, 11542, 11543
L-Inositol + a CDP-1,2-diacyl-sn-glycerol <=> CMP + H+ + L-1-phosphatidyl-inositols
  11580, rxn48690; Rhea 11580, 11581, 11582, 11583
H2O + 2-Benzazine + Sulfur-Acceptors <=> 2 H+ + 1(2H)-Isoquinolinone + Donor-H2
  11588, rxn48691; Rhea 11588, 11589, 11590, 11591; not balanced as written (CI:2)
H2O + dihydromonacolin L-[lovastatin nonaketide synthase] <=> H+ + dihydromonacolin L acid + holo-[lovastatin nonaketide synthase]
  11592, rxn48692; Rhea 11592, 11593, 11594, 11595; not balanced as written (CPDFORMERROR)
Acetyl-CoA + [(2->8)-N-acetyl-alpha-D-neuraminosyl](n) <=> CoA + [(2->8)-O(7),N-diacetyl-alpha-D-neuraminosyl](n)
  11604, rxn48693; Rhea 11604, 11605, 11606, 11607; not balanced as written (CPDFORMERROR)
Acetyl-CoA + [(2->8)-N-acetyl-alpha-D-neuraminosyl](n) <=> CoA + [(2->8)-N,O(9)-diacetyl-alpha-D-neuraminosyl](n)
  11608, rxn48694; Rhea 11608, 11609, 11610, 11611; not balanced as written (CPDFORMERROR)
Acetone + 2-(hydroxyimino)propanoate <=> Pyruvate + Acetoxime
  11624, rxn48695; dG'0 6.7 +/- 0.6 kcal/mol (eQuilibrator); Rhea 11624, 11625, 11626, 11627
H+ + a 2-oxocarboxylate <=> CO2 + an_aldehyde
  11628, rxn48696; Rhea 11628, 11629, 11630, 11631
H+ + Selenocysteine + Donor-H2 <=> L-Alanine + Selenide + Sulfur-Acceptors
  11632, rxn48697; Rhea 11632, 11633, 11634, 11635; not balanced as written (CI:-2)
2 NAD + a (2R,3R)-flavan-3-ol <=> 2 NADH + 2 H+ + an anthocyanidin with a 3-hydroxy group
  11640, rxn48698; Rhea 11640, 11641, 11642, 11643
2 NADP + a (2R,3R)-flavan-3-ol <=> 2 NADPH + 2 H+ + an anthocyanidin with a 3-hydroxy group
  11644, rxn48699; Rhea 11644, 11645, 11646, 11647
ATP + L-Proline + holo-[peptidyl-carrier protein] <=> PPi + AMP + L-prolyl-[peptidyl-carrier protein]
  11656, rxn48700; Rhea 11656, 11657, 11658, 11659; not balanced as written (CPDFORMERROR)
H2O + a 6-(N-acetyl-alpha-D-glucosaminyl)-1-phosphatidyl-1D-myo-inositol <=> Acetate + D-Glucosaminylphosphatidylinositol
  11660, rxn48701; Rhea 11660, 11661, 11662, 11663
CMP-N-acetylneuraminate + a 1,2-diacyl-3-O-(beta-D-galactosyl)-sn-glycerol <=> CMP + H+ + 1,2-Diacyl-3-[3-(alpha-D-N-acetylneuraminyl)-beta-D-galactosyl]-sn- glycerol
  11664, rxn48702; Rhea 11664, 11665, 11666, 11667
H2O + ATP + Amylose <=> Phosphate + AMP + 2 H+ + [(1->4)-6-phospho-alpha-D-glucosyl](n)
  11668, rxn48703; Rhea 11668, 11669, 11670, 11671; not balanced as written (CPDFORMERROR)
CoA + 3-Methyl-2-oxobutanoate + 2 oxidized [2Fe-2S]-[ferredoxin] <=> CO2 + H+ + Isobutyryl-CoA + 2 reduced [2Fe-2S]-[ferredoxin]
  11712, rxn48704; Rhea 11712, 11713, 11714, 11715; not balanced as written (CPDFORMERROR)
H2O + a monoamide of a dicarboxylate <=> NH3 + Alpha-omega-dicarboxylates
  11716, rxn48705; Rhea 11716, 11717, 11718, 11719
O2 + Flavaprenin + reduced [NADPH--hemoprotein reductase] <=> H2O + H+ + Leachianone G + oxidized [NADPH--hemoprotein reductase]
  11732, rxn48706; Rhea 11732, 11733, 11734, 11735; not balanced as written (CPDFORMERROR)
NAD + 2-exo-hydroxy-1,8-cineole <=> NADH + H+ + 6-Oxocineole
  11736, rxn48707; dG'0 2.2 +/- 0.4 kcal/mol (eQuilibrator); MetaCyc 6-ENDO-HYDROXYCINEOLE-DEHYDROGENASE-RXN; Rhea 11736, 11737, 11738, 11739
ATP + BIOT + L-lysyl-[protein] <=> PPi + AMP + H+ + N(6)-biotinyl-L-lysyl-[protein]
  11756, rxn48708; Rhea 11756, 11757, 11758, 11759; not balanced as written (CPDFORMERROR)
NADP + 6-lactoyl-5,6,7,8-tetrahydropterin <=> NADPH + H+ + 6-Pyruvoyltetrahydropterin
  11772, rxn48709; Rhea 11772, 11773, 11774, 11775
O2 + 2 H+ + Stearoyl-[acyl-carrier protein] + 2 reduced [2Fe-2S]-[ferredoxin] <=> 2 H2O + 2 oxidized [2Fe-2S]-[ferredoxin] + (9Z)-octadecenoyl-[ACP]
  11776, rxn48710; Rhea 11776, 11777, 11778, 11779; not balanced as written (CPDFORMERROR)